Compound: Dapdiamide B
KEGG compound C20963
Also called: 3-{[(2E)-4-Amino-4-oxobut-2-enoyl]amino}-L-alanyl-L-isoleucine

Properties
* Formula: C13H22N4O5
* Exact mass: 314.1590
* Mol weight: 314.34

Reactions
* ATP + 3-{[(2E)-4-Amino-4-oxobut-2-enoyl]amino}-L-alanine + L-Isoleucine <=> ADP + Orthophosphate + Dapdiamide B (R10943, EC 6.3.2.47)

Pathways
* Biosynthesis of various antibiotics (map00998)
* Metabolic pathways (map01100)
* Biosynthesis of secondary metabolites (map01110)

Modules
* Dapdiamides biosynthesis, L-2,3-diaminopropanoate => dapdiamide A/B/C (M00904)

Classification
* Secondary metabolites in pathway maps [br08011.html] > Biosynthetic pathways and modules of secondary metabolites

Cross-references
* PubChem: 254741424
